Pathway figure: Genes encoding enzymes of the SL biosynthetic pathway are differentially regulated in roots of CS/RGM in response to N availability
Paper: Potential contribution of strigolactones in regulating scion growth and branching in grafted grapevine in response to nitrogen availability. Noé Cochetel, et al. J Exp Bot. 2018 Jul 20;69(16):4099-4112. PMC6054193, Fig. 2
Text mining of the figure suggests these Homo sapiens genes: CS, RGMA, PSMB4, ALDH3A2, SLC26A4

Caption: Genes encoding enzymes of the SL biosynthetic pathway are differentially regulated in roots of CS/RGM in response to N availability. Transcript levels are presented as heatmaps of mean values of reads per kilobase per million mapped reads (RPKM; RNA-seq) or normalized values (RT–qPCR) for each condition as described in the map (top right). For each gene, data were transformed to range from 0 (blue, minimum value) to 1 (red, maximum value). RPKM values were obtained from RNA-seq data in . Mean values of normalized expression obtained using RT–qPCR are presented for putative CCD7, CCD8, and MAX1 genes, n=3 individual plants. LN0, roots at 0 hpt (grown with LN nutrient solution); LN3 and LN24, roots from the side with LN solution harvested at 3 and 24 hpt, respectively (after the addition of HN solution to the other side); HN3 and HN24, roots harvested at 3 and 24 hpt on the side to which HN was added. CCD7, CAROTENOID CLEAVAGE DIOXYGENASE 7 (9-CIS-BETA-CAROTENE 9ʹ,10ʹ-CLEAVING DIOXYGENASE); CCD8, CAROTENOID CLEAVAGE DIOXYGENASE 8 (ALL-TRANS-10ʹ-APO-BETA-CAROTENAL 13,14-CLEAVING DIOXYGENASE); Crt-ISO, PROLYCOPENE ISOMERASE; PSY, PHYTOENE SYNTHASE; D27, DWARF27 (BETA-CAROTENE ISOMERASE); LBO, LATERAL BRANCHING OXIDOREDUCTASE; LCY-β, LYCOPENE BETA-CYCLASE; MAX1, MORE AXILLARY BRANCHES 1 (CYP711A1); PDR1, PLEIOTROPIC DRUG RESISTANCE 1; PDS, PHYTOENE DESATURASE; ZDS, ZETA-CAROTENE DESATURASE; Z-ISO, ZETA-CAROTENE ISOMERASE.
